Organism: Homo sapiens
Source: DisGeNet, disease

Members (3):
- CCM2, KRIT1, PDCD10

Category: Familial cerebral cavernous malformation